# citA

Organism: Bacillus subtilis 168
Source: DBTBS 4.1

Genes
Genes Synonyms Direction Genome position Function COG ID
citA citA1 + 1021057..1022157 COG0372C

Operon evidence: Genome analysis
Reference: Jin S & Sonenshein AL (1994)

Promoters

Binding factor Regulation Location Absolute position Binding seq.(cis-element) Experimental evidence
CitR Negative ND ND ND Jin S, et al. (1994): DB
SigA Promoter -47:+18 1020985..1021049 CCCTTTAAAATATTGATTATTTTTTAAATATTATATTTACTATAATAACAGAAAAGGATAGGGGG Jin S, et al. (1994): PE

Terminator

No Data
